Compound: Biochanin A-beta-D-glucoside
KEGG compound C05376
Also called: Biochanin A 7-O-beta-D-glucoside; Sissotrin

Properties
- Formula: C22H22O10
- Exact mass: 446.1213
- Mol weight: 446.40

Reactions
- Biochanin A + UDP-glucose <=> Biochanin A-beta-D-glucoside + UDP (R06795, EC 2.4.1.170)
- Biochanin A-beta-D-glucoside + Malonyl-CoA <=> Biochanin A 7-O-(6-O-malonyl-beta-D-glucoside) + CoA (R06796, EC 2.3.1.115)

Pathways
- Isoflavonoid biosynthesis (map00943)

Classification
- Lipids > PK  Polyketides > PK12 Flavonoids > PK1205 Isoflavonoids
- Phytochemical compounds > Flavonoids > Isoflavonoids > Isoflavones
- Glycosides > O-glycosides > Flavonoid glycosides > Isoflavones
- Dietary phytochemicals [br08012.html] > Flavonoids

Cross-references
- CAS: 5928-26-7
- PubChem: 7750
- LIPIDMAPS: LMPK12050219
- KNApSAcK: C00010112
- NIKKAJI: J14.104F
